Organism: Mus musculus

Ligands in cell-cell communication lists:
1. Gal (Galanin peptides): listed by Baccin 2020, Cain 2020, CellTalkDB, LIANA mouse consensus, NicheNet v1, OmniPath ligrecextra, Skelly 2018, Yuzwa 2016; predicted; secreted ligand; curators' verdict: not expressed; PMID 15111018

Receptor: Gpr151
Protein name: G protein-coupled receptor 151 protein